MNXR96357: Tungsten bispterin guanine dinucleotide synthase

Reaction: GTP (MNXM1103553) + Tungsten bispterin cofactor mono-guanine dinucleotide (MNXM148530) = diphosphate (MNXM11) + Tungsten bispterin cofactor guanine dinucleotide (MNXM149209)
Not balanced or not checked.
Compounds:
- GTP (MNXM1103553; chebi:37565), C10H12N5O14P3, charge -4, SMILES NC1=NC2=C(N=CN2[C@@H]2O[C@H](COP(=O)([O-])OP(=O)([O-])OP(=O)([O-])[O-])[C@@H](O)[C@H]2O)C(=O)N1
- Tungsten bispterin cofactor mono-guanine dinucleotide (MNXM148530; biggM:bwco1gdp)
- diphosphate (MNXM11; chebi:33019), HO7P2, charge -3, SMILES [H]OP(=O)([O-])OP(=O)([O-])[O-]
- Tungsten bispterin cofactor guanine dinucleotide (MNXM149209; biggM:bwcogdp)

The same reaction in each source database:
- BiGG BWCOGDS2 (Tungsten bispterin guanine dinucleotide synthase): Tungsten bispterin cofactor guanine dinucleotide + Diphosphate = Tungsten bispterin cofactor mono-guanine dinucleotide + GTP C10H12N5O14P3 + H+
